EIF4EBP1: innate immunity interactions
Curated in InnateDB. Organism: Homo sapiens.

- CHTF8 physically interacts with EIF4EBP1 (physical interaction). two hybrid pooling approach, PMID 16189514; two hybrid, PMID 16189514
- Complex of 3 interactors (phosphorylation reaction; EIF4EBP1 as enzyme target). in-gel kinase assay, kidney cell line, PMID 16824195; in-gel kinase assay, kidney cell line, PMID 15066126
- Complex of 3 interactors (phosphorylation reaction; MTOR as enzyme, EIF4EBP1 as enzyme target). in-gel kinase assay, kidney cell line, PMID 16824195; in-gel kinase assay, kidney cell line, PMID 15066126
- EIF4EBP1 interacts with EIF4E (physical association). far western blotting, PMID 10330171; coimmunoprecipitation, kidney cell line, PMID 12867426; classical fluorescence spectroscopy, PMID 11605658; anti tag coimmunoprecipitation, kidney cell line, PMID 10022874; two hybrid pooling approach, PMID 16189514; affinity chromatography technology, kidney cell line, PMID 16824195; affinity chromatography technology, epithelial cell, mammary gland, PMID 16648488; affinity chromatography technology, epithelial cell, glioblastoma cell line, PMID 16242075; affinity chromatography technology, kidney cell line, PMID 12604610; affinity chromatography technology, kidney cell line, PMID 12482586; far western blotting, PMID 15153109; affinity chromatography technology, kidney cell line, PMID 12747827; classical fluorescence spectroscopy, PMID 16271312; surface plasmon resonance, PMID 16271312; x-ray crystallography, PMID 16271312; surface plasmon resonance, PMID 17316564; pull down, PMID 8521827; affinity chromatography technology, epithelial cell, cervical cancer cell line, PMID 16467844; affinity chromatography technology, epithelial cell of lung, lung adenocarcinoma cell line, PMID 17689282; anti bait coimmunoprecipitation, PMID 19834456; anti tag coimmunoprecipitation, PMID 20224576; affinity chromatography technology, PMID 17353931; affinity chromatography technology, PMID 18957614; affinity chromatography technology, PMID 10753870; affinity chromatography technology, PMID 10698949; chromatography technology, PMID 16504179; affinity chromatography technology, PMID 12588975; affinity chromatography technology, PMID 16798736; affinity chromatography technology, PMID 15767663; affinity chromatography technology, PMID 22586265; anti bait coimmunoprecipitation, PMID 17353931; affinity chromatography technology, PMID 21798997
- EIF4EBP1 interacts with EIF4E (physical association; EIF4EBP1 as enzyme, EIF4E as enzyme target). far western blotting, PMID 10330171; coimmunoprecipitation, kidney cell line, PMID 12867426; classical fluorescence spectroscopy, PMID 11605658; anti tag coimmunoprecipitation, kidney cell line, PMID 10022874; two hybrid pooling approach, PMID 16189514; affinity chromatography technology, kidney cell line, PMID 16824195; affinity chromatography technology, epithelial cell, mammary gland, PMID 16648488; affinity chromatography technology, epithelial cell, glioblastoma cell line, PMID 16242075; affinity chromatography technology, kidney cell line, PMID 12604610; affinity chromatography technology, kidney cell line, PMID 12482586; far western blotting, PMID 15153109; affinity chromatography technology, kidney cell line, PMID 12747827; classical fluorescence spectroscopy, PMID 16271312; surface plasmon resonance, PMID 16271312; x-ray crystallography, PMID 16271312; surface plasmon resonance, PMID 17316564; pull down, PMID 8521827; affinity chromatography technology, epithelial cell, cervical cancer cell line, PMID 16467844; affinity chromatography technology, epithelial cell of lung, lung adenocarcinoma cell line, PMID 17689282; anti bait coimmunoprecipitation, PMID 19834456; anti tag coimmunoprecipitation, PMID 20224576; affinity chromatography technology, PMID 17353931; affinity chromatography technology, PMID 18957614; affinity chromatography technology, PMID 10753870; affinity chromatography technology, PMID 10698949; chromatography technology, PMID 16504179; affinity chromatography technology, PMID 12588975; affinity chromatography technology, PMID 16798736; affinity chromatography technology, PMID 15767663; affinity chromatography technology, PMID 22586265; anti bait coimmunoprecipitation, PMID 17353931; affinity chromatography technology, PMID 21798997
- EIF4EBP1 interacts with EIF4E2 (physical association). anti tag coimmunoprecipitation, kidney cell line, PMID 15094042; isothermal titration calorimetry, PMID 17368478; coimmunoprecipitation, PMID 15094042
- EIF4EBP1 interacts with Eif4e2 (physical association). far western blotting, PMID 15153109
- EIF4EBP1 interacts with MTOR (physical association). anti tag coimmunoprecipitation, kidney cell line, PMID 12747827; affinity chromatography technology, PMID 15767663; affinity chromatography technology, PMID 12150926; affinity chromatography technology, PMID 16798736; affinity chromatography technology, PMID 12150925
- EIF4EBP1 interacts with RPTOR (physical association). pull down, kidney cell line, PMID 17502379; anti tag coimmunoprecipitation, kidney cell line, PMID 17502379; anti tag coimmunoprecipitation, kidney cell line, PMID 16824195; anti tag coimmunoprecipitation, kidney cell line, PMID 12150926; anti tag coimmunoprecipitation, kidney cell line, PMID 12604610; anti tag coimmunoprecipitation, kidney cell line, PMID 12747827; far western blotting, PMID 18337751; far western blotting, kidney cell line, PMID 19272448; pull down, PMID 12150926; affinity chromatography technology, PMID 12912989; affinity chromatography technology, PMID 16798736; affinity chromatography technology, PMID 16837165; affinity chromatography technology, PMID 16824195; affinity chromatography technology, PMID 12747827; affinity chromatography technology, PMID 12604610; affinity chromatography technology, PMID 12150926; affinity chromatography technology, PMID 15767663; affinity chromatography technology, PMID 12665511; affinity chromatography technology, PMID 21071439; affinity chromatography technology, PMID 18722121; affinity chromatography technology, PMID 17502379; affinity chromatography technology, PMID 24403073
- EIF4EBP1 physically interacts with EIF4E (physical interaction). filter binding, PMID 7935836; pull down, PMID 7935836; anti tag coimmunoprecipitation, kidney cell line, PMID 17353931; two hybrid, PMID 16189514; pull down, PMID 10405182; pull down, PMID 11605658; pull down, PMID 7651417; pull down, PMID 10364159; coimmunoprecipitation, PMID 10022874; pull down, PMID 18955708; isothermal titration calorimetry, PMID 20880835; far western blotting, PMID 15153109; cosedimentation in solution, PMID 24211447; two hybrid, PMID 24722188; anti bait coimmunoprecipitation, PMID 22678294; pull down, PMID 21191102
- EIF4EBP1 physically interacts with UBAC1 (physical interaction). anti tag coimmunoprecipitation, kidney cell line, PMID 17353931
- Eif4e interacts with EIF4EBP1 (physical association). classical fluorescence spectroscopy, PMID 12054859; x-ray crystallography, PMID 10394359; affinity chromatography technology, PMID 17510058
- Phosphorylation of EIF4EBP1 by ATM (phosphorylation reaction; ATM as enzyme, EIF4EBP1 as enzyme target). in-gel kinase assay, PMID 10608806
- Phosphorylation (phosphorylation reaction). protein kinase assay, kidney cell line, PMID 17991864; in-gel kinase assay, kidney cell line, PMID 17517883; in-gel kinase assay, kidney cell line, PMID 9465032; in-gel kinase assay, epithelial cell, breast adenocarcinoma cell line, PMID 17693255; in-gel kinase assay, kidney cell line, PMID 12150926; in-gel kinase assay, kidney cell line, PMID 12604610; protein kinase assay, epithelial cell, embryonic kidney cell line, PMID 20537536
- Phosphorylation of EIF4EBP1 by MTOR (phosphorylation reaction; MTOR as enzyme, EIF4EBP1 as enzyme target). protein kinase assay, kidney cell line, PMID 17991864; in-gel kinase assay, kidney cell line, PMID 17517883; in-gel kinase assay, kidney cell line, PMID 9465032; in-gel kinase assay, epithelial cell, breast adenocarcinoma cell line, PMID 17693255; in-gel kinase assay, kidney cell line, PMID 12150926; in-gel kinase assay, kidney cell line, PMID 12604610; protein kinase assay, epithelial cell, embryonic kidney cell line, PMID 20537536